Text mining of the figure suggests these Homo sapiens genes: AGO1, AGO2, BMP1, BMP2, BMP3, BMP4, BMP5, BMP6, BMP7, BMP8A, BMP8B, BMP10, BMP15, GDF1, GDF2, GDF3, GDF5, GDF6, GDF7, TGFB1, TGFB2, TGFB3, FBXW7, DICER1, SMAD1, SMAD4, SMAD5, SMAD6, SMAD7, SMAD9, SMAD2, SMAD3, DGCR8, DROSHA, ANXA6, DDX5, KHDRBS1, POLD3, GATAD2B, TARBP2, TARBP2P1, NCOA6

Caption: Control of transcription and miRNA biogenesis by TGF-β/BMP signaling. At the core of this pathway, ligand binding to Type I/II heterodimeric receptors induces phosphorylation and nuclear translocation of SMAD transcription factors, which directly regulate the expression of protein-coding and miRNA genes. Mammalian SMAD proteins can also bind to the double-stranded stems of certain pri-miRNAs that bear CAGAC motifs, and promote their cleavage by the RNase III enzyme Drosha and its dsRBD partner DGCR8. This enhances the production of CAGAC-bearing pre-miRNAs, which are exported to the cytoplasm, cleaved by Dicer, and loaded into Argonaute (Ago) complexes to repress target genes.
Paper: Control of microRNA biogenesis and transcription by cell signaling pathways. Abil Saj, et al. Curr Opin Genet Dev. ;21(4):504-510. PMC3149747, F1
Pathway figure: Control of transcription and miRNA biogenesis by TGFB/BMP signaling
